CTP biosynthesis via de novo pathway in Nitrosomonas eutropha (strain DSM 101675 / C91 / Nm57)

Class: Pyrimidine metabolism

Sub-pathway: UDP from UMP (UMPK route)
Step 1 of 1: Uridylate kinase, gene pyrH (Neut_2033), UniProt Q0AEH6, EC 2.7.4.22
  UMP + ATP = UDP + ADP [RHEA:24400]
  Regulation: Inhibited by UTP.
  Location: Cytoplasm
  Evidence for the pathway: by sequence model

Sub-pathway: CTP from UDP
Step 2 of 2: CTP synthase, gene pyrG (Neut_2483), UniProt Q0AD92, EC 6.3.4.2
  UTP + L-glutamine + ATP + H2O = CTP + L-glutamate + ADP + phosphate + 2 H(+) [RHEA:26426]
  L-glutamine + H2O = L-glutamate + NH4(+) [RHEA:15889]
  UTP + NH4(+) + ATP = CTP + ADP + phosphate + 2 H(+) [RHEA:16597]
  Regulation: Allosterically activated by GTP, when glutamine is the substrate; GTP has no effect on the reaction when ammonia is the substrate. The allosteric effector GTP functions by stabilizing the protein conformation that binds the tetrahedral intermediate(s) formed during glutamine hydrolysis. Inhibited by the product CTP, via allosteric rather than competitive inhibition.
  Function: Catalyzes the ATP-dependent amination of UTP to CTP with either L-glutamine or ammonia as the source of nitrogen. Regulates intracellular CTP levels through interactions with the four ribonucleotide triphosphates.
  Evidence for the pathway: by sequence model
